Caption: (A) Main components of the circadian timing system. Circadian rhythms consists of three main components: (i) an input pathway integrating exogenous signals to synchronize circadian phase and period, (ii) a central oscillator that generates the endogenous circadian signal, and (iii) an output pathway driving circadian periodicity and coupling of biological processes. (B) Molecular mechanisms of circadian timing. The molecular mechanisms of circadian rhythms can be illustrated by the transcription of the Period (Per1and Per2) and Cryptochrome (Cry1, Cry2) genes that are activated by heteromeric complexes containing CLOCK and BMAL1 proteins that act through the E-box regulatory sequences of their target genes. The newly synthesized PER and CRY proteins are translocated into the nucleus, where they inhibit BMAL1–CLOCK activity, and therefore, their own transcription. Clock and Bmal1 both contain basic helix–loop–helix (bHLH) motifs for DNA binding at their N-terminus and Per–Arnt–Sim (PAS) domains. The controlled degradation of PER and CRY proteins by the ubiquitin pathway decreases their protein levels and results in an oscillation of their mRNA and protein levels. During this negative transcriptional feedback loop many of the clock proteins become posttranslationally modified by phosphorylation and ubiquitination (Reppert and Weaver, ). This core oscillation is augmented and stabilized by a secondary loop involving two orphan nuclear receptor proteins, REV-ERBα and RORA. Both are activated in phase with the Per and Cry genes by CLOCK and BMAL1, but in turn they affect Bmal1 expression (Preitner et al., ). While RORA has a positive role, REV-ERBα is a suppressor of Bmal1, and they coordinate action through RORE regulatory sequences. A positive feedback loop is built by the stimulated transcription of BMAL1 by PER2. Protein phosphorylation events are essential contributors to these feedback loops. Two members of the casein kinase I family (CKIε and CKIδ) phosphorylate PER proteins in order to (i) target them for ubiquitin-mediated proteasomal degradation, and (ii) modulate their nuclear import. A mutation of CKIε shortens rhythm in hamsters (Lowrey et al., ) and a mutation of CKIδ shortens rhythm in humans (Xu et al., ). The result of these complex regulatory pathways is that the mRNA and protein levels of most circadian genes – except Clock and CKIε – oscillate with a 24-h period. Importantly, the CLOCK–BMAL1 heterodimer regulates the transcription of many clock-controlled genes (CCGs), which in turn influence a wide array of physiological functions external to the oscillatory mechanism. This mediates the output function of the clock, thereby controlling food intake, hormonal synthesis and release, body temperature, metabolism, and many other functions.
Paper: Unwinding the Molecular Basis of Interval and Circadian Timing. Patricia V. Agostino, et al. Front Integr Neurosci. 2011;5:64. PMC3196210, Figure 1
Pathway figure: Main components of the circadian timing system
